Pathway figure: Plasma proteomic analysis of stable coronary artery disease indicates impairment of reverse cholesterol pathway
Paper: Plasma proteomic analysis of stable coronary artery disease indicates impairment of reverse cholesterol pathway. Trayambak Basak, et al. Sci Rep. 2016;6:28042. PMC4923873, Figure 1
Automatic matches of the figure's words to Homo sapiens gene names (unchecked): CAD, SET, SCX

Caption: . Schematic workflow for the iTRAQ based discovery phase analysis.
